Histone deacetylase inhibition leads to Testicular atrophy
Key event relationship 1717, AOP-Wiki
Upstream event: Histone deacetylase inhibition
Downstream event: Testicular atrophy

Taxa (evidence): Homo sapiens (high), Rattus norvegicus (high)
Life stages: Adult, reproductively mature (high)
Sex: Male (high)

Part of:
- Histone deacetylase inhibition leading to testicular atrophy (AOP 212)

Description:
HDAC inhibition induced testicular toxicity including testis atrophy such as the decrease in size [Miller et al., 1982]. HDAC inhibition in cell culture resulted in testicular toxicity including germ cell apoptosis and cell morphology change [Li et al., 1996]. Valproic acid, an HDAC inhibitor, caused a reduced testicular weight in the offspring in rats [Kallen, 2004].

Biological plausibility:
The HDAC inhibition induced cell death in spermatocytes in both rat and human seminiferous tubules [Li et al., 1996]. The HDAC inhibitor treatment resulted in degeneration in spermatocytes in rat seminiferous tubules [Li et al., 1996]. The HDAC inhibition induced germ cell apoptosis in human testicular tissues [Li et al., 1996].

Empirical evidence:
- HDAC inhibitor, methoxyacetic acid (MAA), (300 mg/kg) induced testicular toxicity measured with testis weight loss [Miller et al., 1982].
- MAA induced apoptosis and degeneration in spermatocytes in human testicular tissue and 25-day rat seminiferous tubule cultures [Li et al., 1996].
- MAA-induced spermatocyte death with an association of histone acetylation increase [Wade et al., 2008].
- MAA-induced apoptosis in male germ cells was modulated by Sertoli cells via P/Q type voltage-operated calcium channels [Barone et al., 2005].
- The p.o. administration of ethylene glycol monomethyl (500 mg/kg/day) in rats induced the testis or liver organ weight loss on 2, 4, 7, and 11 days or 24 hrs and 2, 4, and 7 days after treatment, respectively [Foster et al., 1983].
- The investigation of 2-methoxyethanol (2-ME)-induced testicular toxicity has revealed that the conversion of 2-ME to MAA is required in 2-ME-induced testicular toxicity [Moss et al., 1985].

Uncertainties and inconsistencies:
It is reported that HDAC inhibition leads to teratogenic toxicity, whereas the correlation between testicular toxicity and teratogenic toxicity by HDAC inhibition is not fully understood [Menegola et al., 2006]. The oral administration of vorinostat (SAHA), an HDAC inhibitor, in Sprague-Dawley rats showed no indication of reproductive toxicity in drug-treated male rats, which suggested the involvement of some compensation mechanisms or digestion [Wise et al., 2008]. Some studies have demonstrated that the decrease in histone acetylation in spermatids is associated with impaired spermatogenesis corresponding with the well-known reduction of protamine expression in the cells [Sonnack et al., 2002; Li et al., 2014]. It has also been reported that the histological examination of sections revealed no difference between wild-type and HDAC6-deficient testes [Zhang et al., 2008].

Quantitative understanding:
MAA administration (592 mg/kg/day) for 4 days showed testis weight loss in which the relative organ weights were 0.773 ± 0.022 g/100 g body weight, compared to 0.985 ± 0.028 g/100g body weight in control treated with water [Foster et al., 1984].

Time scale:
The relative testicular weight was decreased at day 2 after the treatment of 500 mg/kg/day treatment of ethylene glycol monomethyl ether [Foster et al., 1984]. The treatment of 5 mM MAA for 5 hrs induced the pachytene spermatocyte death in early-stage tubules in 19 hrs [Li et al., 1996]. The degeneration in late spermatocytes was observed in late-stage tubules in 19 hrs after 5 mM MAA treatment for 5 hrs [Li et al., 1996].

Taxonomic applicability:
MAA induced spermatocyte apoptosis and cell morphology change in human testes (Homo sapiens) [Li et al., 1996].
Valproic acid caused the decrease in rat testicular weight (Rattus norvegicus) [Kallen, 2004].

References:
Barone, F. et al. (2005), "Modulation of MAA-induced apoptosis in male germ cells: role of Sertoli cell P/Q-type calcium channels", Reprod Biol Endocrinol 3:13
Foster, P.M. et al. (1983), "Testicular toxicity of ethylene glycol monomethyl and monoethyl ethers in the rat", Toxicol Appl Pharmacol 69:385-399
Foster, P.M. et al. (1984), "Testicular toxicity produced by ethylene glycol monomethyl and monoethyl esters in the rat", Environ Health Perspect 57:207-217
Kallen, B. (2004), "Valproic acid is known to cause hypospadias in man but does not reduce anogenital distance or causes hypospadias in rats", Basic Clin Pharmacol Toxicol 94:51-54
Li, L.H. et al. (1996), "2-Methoxyacetic acid (MAA)-induced spermatocyte apoptosis in human and rat testes: an in vitro comparison", J Androl 17:538-549
Li, W. et al. (2014), "Chd5 orchestrates chromatin remodeling during sperm development", Nat Commun 5:3812
Menegola, E. et al. (2006), "Inhibition of histone deacetylase as a new mechanism of teratogensis", Birth Defects Res 78:345-353
Miller, R.R. et al. (1982), "Toxicity of methoxyacetic acid in rats", Fundam Appl Toxicol 2:158-160
Moss, E.J. et al. (1985), "The role of metabolism in 2-methoxyethanol-induced testicular toxicity", Toxicol Appl Pharmacol 79:480-489
Sonnack, V. et al. (2002), "Expression of hyperacetylated histone H4 during normal and impaired human spermatogenesis", Andrologia. 34:384-390
Wade, M.G. et al. (2008), "Methoxyacetic acid-induced spermatocyte death is associated with histone hyperacetylation in rats", Biol Reprod 78:822-831
Wise, L.D. et al. (2008), "Assessment of female and male fertility in Sprague-Dawley rats administered vorinostat, a histone deacetylase inhibitor", Birth Defects Res B Dev Reprod Toxicol 83:19-26
Zhang, Y. et al. (2008), "Mice lacking histone deacetylase 6 have hyperacetylated tubulin but are viable and develop normally", Mol Cel Biol 28:1688-1701